SUA7 (SGD:S000006290)
GO-CAM causal activity model. Organism: Saccharomyces cerevisiae S288C.

Annotated activities:
- SUA7 has RNA polymerase II complex binding; input RPO21 [PMID 7935466]
- SUA7 has RNA polymerase II complex binding [PMID 7935466]
- SUA7 has TBP-class protein binding; input SPT15 [PMID 15888545]
- SUA7 has TBP-class protein binding [PMID 15888545]
- SUA7 acts in transcriptional start site selection at RNA polymerase II promoter [PMID 19820686]
- SUA7 acts in positive regulation of transcription regulatory region DNA binding [PMID 8132551]
- SUA7 acts in transcription open complex formation at RNA polymerase II promoter [PMID 19820686]
- SUA7 acts in RNA polymerase II preinitiation complex assembly [PMID 10464320]
- SUA7 has transcription coactivator activity [PMID 10464320]
- SUA7 has zinc ion binding [PMID 30358795]
Other statements:
- SUA7 (located in nucleus) [PMID 15888545]
- SUA7 (part of transcription preinitiation complex) [PMID 22751016]